sugiol synthase
Rhea reaction RHEA:55460

Enzyme classification: EC 1.14.14.65, sugiol synthase
Equation: 11-hydroxyferruginol + 2 reduced [NADPH--hemoprotein reductase] + 2 O2 = 11-hydroxysugiol + 2 oxidized [NADPH--hemoprotein reductase] + 3 H2O + 2 H(+)
Left side:
- 11-hydroxyferruginol: CHEBI:138942; formula C20H30O2, charge 0; SMILES CC(C)c1cc2c(c(O)c1O)[C@@]1(C)CCCC(C)(C)[C@@H]1CC2
- 2 x reduced [NADPH--hemoprotein reductase]: GENERIC:11964; reactive part FMNH2 (CHEBI:57618)
- 2 x O2 [dioxygen]: CHEBI:15379; formula O2, charge 0; SMILES O=O
Right side:
- 11-hydroxysugiol: CHEBI:138962; formula C20H28O3, charge 0; SMILES CC(C)c1cc2c(c(O)c1O)[C@@]1(C)CCCC(C)(C)[C@@H]1CC2=O
- 2 x oxidized [NADPH--hemoprotein reductase]: GENERIC:11965; reactive part FMN (CHEBI:58210)
- 2 x H(+) [hydron]: CHEBI:15378; formula H, charge 1; SMILES [H+]
- 3 x H2O [water]: CHEBI:15377; formula H2O, charge 0; SMILES O
Reaction SMILES (left to right): [H][C@@]12CCC3=C(/C(O)=C(O)\C(C(C)C)=C/3)[C@@]1(C)CCCC2(C)C.CC1=C(C)C=C2C(=C1)NC1=C(NC(=O)NC1=O)N2C[C@H](O)[C@H](O)[C@H](O)COP(=O)([O-])[O-].CC1=C(C)C=C2C(=C1)NC1=C(NC(=O)NC1=O)N2C[C@H](O)[C@H](O)[C@H](O)COP(=O)([O-])[O-].O=O.O=O>>[H][C@@]12CC(=O)C3=C(C(O)=C(O)C(C(C)C)=C3)[C@@]1(C)CCCC2(C)C.CC1=C(C)C=C2C(=C1)/N=C1/C(=O)[N-]C(=O)N=C1N2C[C@H](O)[C@H](O)[C@H](O)COP(=O)([O-])[O-].CC1=C(C)C=C2C(=C1)/N=C1/C(=O)[N-]C(=O)N=C1N2C[C@H](O)[C@H](O)[C@H](O)COP(=O)([O-])[O-].[H]O[H].[H]O[H].[H]O[H].[H+].[H+]
Status: approved, chemically balanced.
Cross-references: MetaCyc RXN-18902; KEGG R11990

Enzymes curated in Swiss-Prot (1 proteins, 1 organisms):
- Salvia miltiorrhiza (Chinese sage): CYP76AH3, Sugiol synthase (A0A0Y0GRS3; physiological direction left-to-right; experimental; PMID:26682704)

Literature: PMID:26682704
